Causal activity model. Organism: Homo sapiens.

1. neuropeptide hormone activity, enabled by ADCYAP1 [PMID 23800469]
   has part: pituitary adenylate cyclase activating polypeptide activity [PMID 36385145]
   input: ADCYAP1R1 [PMID 36385145]
   occurs in: extracellular region [PMID 36385145]
   part of: adenylate cyclase-activating G protein-coupled receptor signaling pathway [PMID 36385145]
   directly positively regulates (+) step 2 (ADCYAP1R1 pituitary adenylate cyclase-activating polypeptide receptor activity) [PMID 32296767]
2. pituitary adenylate cyclase-activating polypeptide receptor activity, enabled by ADCYAP1R1 [PMID 36385145]
   input: GNAS [PMID 36385145]
   occurs in: plasma membrane [PMID 36385145]
   part of: adenylate cyclase-activating G protein-coupled receptor signaling pathway [PMID 36385145]
   directly positively regulates (+) step 3 (GNAS G protein activity) [PMID 37963465]
3. G protein activity, enabled by GNAS [PMID 17110384]
   occurs in: cytoplasmic side of plasma membrane [PMID 12135370]
   part of: adenylate cyclase-activating G protein-coupled receptor signaling pathway [PMID 17110384]
   directly positively regulates (+) step 4 (ADCY6 adenylate cyclase activity) [PMID 17110384]
4. adenylate cyclase activity, enabled by ADCY6 [PMID 17916776, PMID 23842570]
   output: 3',5'-cyclic AMP [PMID 17916776, PMID 23842570]
   part of: adenylate cyclase-activating G protein-coupled receptor signaling pathway [PMID 17110384]

Gene products: ADCY6, ADCYAP1, ADCYAP1R1, GNAS

Model: Signaling by PACAP/ADCYAP1 mediated by PAC1R/ADCYAP1R1 receptor (Human)